Pathway figure: Model of the role of sphingolipid metabolism in fetomaternal tolerance
Paper: Sphingolipid Pathway Regulates Innate Immune Responses at the Fetomaternal Interface during Pregnancy. Kiyomi Mizugishi, et al. J Biol Chem. 2015 Jan 23;290(4):2053-2068. PMC4303660, FIGURE 11

Caption: Model of the role of sphingolipid metabolism in fetomaternal tolerance. A, sphingolipid biosynthetic pathway. × indicates genetic disruption of sphingosine kinase genes. B and C, schematic diagrams depicting cross-sections of implantation sites on day 7 of normal pregnancy (B) or Sphk-deficient pregnancy (C) in mice. B, during normal pregnancy, sphingolipid signaling pathway is highly activated, and Sphk is abundantly expressed at the fetomaternal interface to protect the semiallogeneic fetus from assault by the maternal immune system. C, with the loss of Sphk activity during pregnancy, the innate arm of maternal immune system recognizes the fetus as a potential target for immunological attack, resulting in pregnancy loss.
